Relations of Homo sapiens GALNT7 in Comparative Toxicogenomics Database, through Pathway Commons
Pathway Commons computed the links between genes from records about chemicals. Many just mean that two genes share a chemical or a treatment in the cited papers.

GALNT7 has its expression controlled by FGF2 [PMID 37664457].
GALNT7 is affected by Arsenic [PMID 25304211]; BKM120 [PMID 36139627]; Enterolactone [PMID 19167446]; FR900359 [PMID 37730182]; N(alpha)-methyl-L-tryptophan [PMID 31054353]; Resveratrol [PMID 19167446, 23557933]; aflatoxin B1 [PMID 20106945, 27153756]; aristolochic acid A [PMID 33212167]; benzo[a]pyrene [PMID 20106945, 32234424]; benzo[a]pyrene diol epoxide I [PMID 19150397]; bisphenol A [PMID 31601247]; butanal [PMID 26079696]; cadmium atom [PMID 23369406]; carbamazepine [PMID 25979313]; cobalt dichloride [PMID 19320972]; coumestrol [PMID 19167446]; cyclosporin A [PMID 20106945]; ethyl methanesulfonate [PMID 23649840]; fulvestrant [PMID 31601247]; hydralazine [PMID 17183730]; isoflavones [PMID 17374662]; methyl methanesulfonate [PMID 23649840, 26011545]; potassium chromate [PMID 22714537]; sodium arsenite [PMID 28589171, 28595984, 34032870]; sotorasib [PMID 36139627].
GALNT7 is affected by succimer [PMID 26378955]; trametinib [PMID 36139627]; valproic acid [PMID 17183730, 23179753, 25979313, 29154799].